a possible mechanism of MP in determining HP versus LP outcomes, and how different interventions might affect infection dynamics
Publication: Within-Host Models of High and Low Pathogenic Influenza Virus Infections: The Role of Macrophages. | Pawelek KA, Dor D Jr, Salmeron C, Handel A | PloS one , 1/ 2016 , Volume 11 , Issue 2 , pages: e0150568 , PubMed ID: 26918620 | Department of Mathematics and Computational Science, University of South Carolina Beaufort, Bluffton, South Carolina, United States of America. | The World Health Organization identifies influenza as a major public health problem. While the strains commonly circulating in humans usually do not cause severe pathogenicity in healthy adults, some strains that have infected humans, such as H5N1, can cause high morbidity and mortality. Based on the severity of the disease, influenza viruses are sometimes categorized as either being highly pathogenic (HP) or having low pathogenicity (LP). The reasons why some strains are LP and others HP are not fully understood. While there are likely multiple mechanisms of interaction between the virus and the immune response that determine LP versus HP outcomes, we focus here on one component, namely macrophages (MP). There is some evidence that MP may both help fight the infection and become productively infected with HP influenza viruses. We developed mathematical models for influenza infections which explicitly included the dynamics and action of MP. We fit these models to viral load and macrophage count data from experimental infections of mice with LP and HP strains. Our results suggest that MP may not only help fight an influenza infection but may contribute to virus production in infections with HP viruses. We also explored the impact of combination therapies with antivirals and anti-inflammatory drugs on HP infections. Our study suggests a possible mechanism of MP in determining HP versus LP outcomes, and how different interventions might affect infection dynamics.

Format: SBML (L2V4)

Annotations: hasProperty (1 statement); Mathematical Modelling Ontology Ordinary differential equation model

This describes Pawelek2016 - Within-Host Models of High and Low Pathogenic Influenza Virus Infections (BioModels MODEL1812040006).